Reaction: 4alpha-formyl-stigmasta-7,24(24(1))-dien-3beta-ol + FERROCYTOCHROME-B5 + NAD(+) + 2 H2O = 4alpha-hydroxymethyl-stigmasta-7,24(24(1))-dien-3beta-ol + NADH + FERRICYTOCHROME-B5 + O2
Not balanced or not checked.
Compounds:
- 4alpha-formyl-stigmasta-7,24(24(1))-dien-3beta-ol (MNXM10257; chebi:142929), C30H48O2, charge 0, SMILES C/C=C(/CC[C@@H](C)[C@H]1CC[C@H]2C3=CC[C@H]4[C@H](C=O)[C@@H](O)CC[C@]4(C)[C@H]3CC[C@]12C)C(C)C
- FERROCYTOCHROME-B5 (MNXM726613; seedM:cpd27031), C34H30FeN4O4*, charge -2, SMILES [*][Fe-2]123N4C5=CC6=C(C=C)C(C)=C(C=C7C(C)=C(CCC(=O)[O-])C(=[N+]71)[CH+]C1=C(CCC(=O)[O-])C(C)=C(C=C4C(C=C)=C5C)N12)N63
- NAD(+) (MNXM8; chebi:57540), C21H26N7O14P2, charge -1, SMILES NC(=O)C1=CC=C[N+]([C@@H]2O[C@H](COP(=O)([O-])OP(=O)([O-])OC[C@H]3O[C@@H](N4C=NC5=C4N=CN=C5N)[C@H](O)[C@@H]3O)[C@@H](O)[C@H]2O)=C1
- H2O (WATER; mnx:WATER), H2O, charge 0, SMILES [H]O[H]
- 4alpha-hydroxymethyl-stigmasta-7,24(24(1))-dien-3beta-ol (MNXM10264; chebi:142928), C30H50O2, charge 0, SMILES C/C=C(/CC[C@@H](C)[C@H]1CC[C@H]2C3=CC[C@H]4[C@H](CO)[C@@H](O)CC[C@]4(C)[C@H]3CC[C@]12C)C(C)C
- NADH (MNXM10; chebi:57945), C21H27N7O14P2, charge -2, SMILES NC(=O)C1=CN([C@@H]2O[C@H](COP(=O)([O-])OP(=O)([O-])OC[C@H]3O[C@@H](N4C=NC5=C4N=CN=C5N)[C@H](O)[C@@H]3O)[C@@H](O)[C@H]2O)C=CC1
- FERRICYTOCHROME-B5 (MNXM726595; seedM:cpd27029), C34H30FeN4O4*, charge -1, SMILES [*][Fe-]123N4C5=CC6=C(C=C)C(C)=C(C=C7C(C)=C(CCC(=O)[O-])C(=[N+]71)[CH+]C1=C(CCC(=O)[O-])C(C)=C(C=C4C(C=C)=C5C)N12)N63
- O2 (MNXM735438; chebi:15379), O2, charge 0, SMILES O=O

The same reaction in each source database:
- ModelSEED: NADH + O2 + H+ + 4alpha-hydroxymethyl-stigmasta-7,24(241)-dien-3beta-ol + FERRICYTOCHROME-B5 = 2 H2O + NAD + 4alpha-formyl-stigmasta-7,24(241)-dien-3beta-ol + FERROCYTOCHROME-B5

Names: RXN-11936.c
EC numbers: 1.14.13.-
Source identifiers: ModelSEED rxn22247
MetaNetX MNXR176214
